MNXR123163: L-cysteine:[enzyme cysteine] sulfurtransferase

Reaction: L-alanine (MNXM1105732) + an [L-cysteine desulfurase]-S-sulfanyl-L-cysteine (MNXM146527) = an [L-cysteine desulfurase]-L-cysteine (MNXM146528) + L-cysteine (MNXM738068)
Mass and charge balanced.
Compounds:
- L-alanine (MNXM1105732; chebi:57972), C3H7NO2, charge 0, SMILES C[C@H]([NH3+])C(=O)[O-]
- an [L-cysteine desulfurase]-S-sulfanyl-L-cysteine (MNXM146527; metacycM:L-Cysteine-Desulfurase-persulfide), C3H5NOS2*2, charge 0, SMILES [*]N[C@@H](CSS)C([*])=O
- an [L-cysteine desulfurase]-L-cysteine (MNXM146528; metacycM:Cysteine-Desulfurase-L-cysteine), C3H5NOS*2, charge 0, SMILES [*]N[C@@H](CS)C([*])=O
- L-cysteine (MNXM738068; chebi:35235), C3H7NO2S, charge 0, SMILES [NH3+][C@@H](CS)C(=O)[O-]

The same reaction in each source database:
- MetaCyc RXN0-308 (L-cysteine:[enzyme cysteine] sulfurtransferase): L-cysteine + an [L-cysteine desulfurase]-L-cysteine => L-alanine + an [L-cysteine desulfurase]-S-sulfanyl-L-cysteine
